CRISPR-associated protein Csn2
KEGG ortholog K19137
Symbol: csn2

Functional classification
* KEGG Orthology (KO) > Brite Hierarchies > Protein families: signaling and cellular processes > Prokaryotic defense system
* Prokaryotic defense system > CRISPR-Cas system > Type II CRISPR-Cas system > Subtype II-A factors

References
* Koo Y et al. Crystal structure of Streptococcus pyogenes Csn2 reveals calcium-dependent conformational changes in its tertiary and quaternary structure. PLoS One 7:e33401 (2012) doi:10.1371/journal.pone.0033401
